MNXR95502: arabinofuranosyl extension (M tb)

Reaction: Arabinan-arabinofuranose-galactofuranosyl(30)-rhamanosyl-N-acetylglucosamyl-undecaprenyl diphosphate (M tb) + H2O = Arabinan complex (Mtb) + Arabinofuranose-galactofuranosyl(30)-rhamanosyl-N-acetylglucosamyl-undecaprenyl diphosphate (M tb)
Not balanced or not checked.
Compounds:
- Arabinan-arabinofuranose-galactofuranosyl(30)-rhamanosyl-N-acetylglucosamyl-undecaprenyl diphosphate (M tb) (MNXM10733; biggM:arabinanagalfragund)
- H2O (WATER; mnx:WATER), H2O, charge 0, SMILES [H]O[H]
- Arabinan complex (Mtb) (MNXM7081; biggM:arabinan)
- Arabinofuranose-galactofuranosyl(30)-rhamanosyl-N-acetylglucosamyl-undecaprenyl diphosphate (M tb) (MNXM7082; biggM:agalfragund)

The same reaction in each source database:
- BiGG AFE: H2O H2O + Arabinan-arabinofuranose-galactofuranosyl(30)-rhamanosyl-N-acetylglucosamyl-undecaprenyl diphosphate (M tb) = Arabinan complex (Mtb) + Arabinofuranose-galactofuranosyl(30)-rhamanosyl-N-acetylglucosamyl-undecaprenyl diphosphate (M tb)
- ModelSEED rxn10695 (arabinofuranosyl extension (M tb); AFE): arabinofuranose-galactofuranosyl(30)-rhamanosyl-N-acetylglucosamyl-undecaprenyl diphosphate (M tb) + arabinan complex (Mtb) = H2O + arabinan-arabinofuranose-galactofuranosyl(30)-rhamanosyl-N-acetylglucosamyl-undecaprenyl diphosphate (M tb)
